Type: chemical
Organism: Homo sapiens

Targets:
1. [this chemical] down-regulates the activity of ATP6V1A by chemical inhibition. PMID 9572882

Regulator: bafilomycin A1
Identifier: CHEBI:22689